# JBP1-pICln complex

Organism: Homo sapiens
Source: CORUM
Purification: anti bait coimmunoprecipitation
Reference: PMID 11713266

Subunits (3):
- PRMT5 (protein arginine methyltransferase 5): Protein arginine N-methyltransferase 5
- CLNS1A (chloride nucleotide-sensitive channel 1A): Methylosome subunit pICln
- SNRPB (small nuclear ribonucleoprotein polypeptides B and B1): Small nuclear ribonucleoprotein-associated proteins B and B'

Functions: cytoplasm; protein methylation; protein-containing complex assembly
